Text mining of the figure suggests these Homo sapiens genes: STAT2, JAK3, STAT6, JAK2, STAT5A, TYK2, STAT1, STAT3, JAK1, STAT5B, STAT4

Caption: During tissue damage or pathogen infection induced midgut regeneration, the JAK/STAT pathway is highly activated (A). In response to extracellular signaling, STAT92E dimers translocate into the nucleus, bind to its consensus binding sites at the genomic region of wdp and then promote its transcription. Newly synthesized Wdp protein is transported to the cell membrane, where it interacts with Dome and promotes Dome internalization from the cell membrane finally into the lysosomes for subsequent degradation (B). Through this negative feedback manner, Wdp restricts the signal duration and ensures JAK/STAT signaling returns to the normal levels after injury in Drosophila intestines.
Paper: Windpipe Controls Drosophila Intestinal Homeostasis by Regulating JAK/STAT Pathway via Promoting Receptor Endocytosis and Lysosomal Degradation. Wenyan Ren, et al. PLoS Genet. 2015 Apr;11(4):e1005180. PMC4414558, Fig 8
Pathway figure: Windpipe Controls Drosophila Intestinal Homeostasis by Regulating JAK/STAT Pathway via Promoting Receptor Endocytosis and Lysosomal Degradation
